RHEA:35631: cyanidin 3-O-galactosyltransferase

Enzyme classification: EC 2.4.1.294, cyanidin 3-O-galactosyltransferase
Equation: cyanidin + UDP-alpha-D-galactose = cyanidin 3-O-beta-D-galactoside + UDP + H(+)
Left side:
- cyanidin [cyanidin(1−)]: CHEBI:71682; formula C15H9O6, charge -1; SMILES [O-]c1cc2c([O-])cc(O)cc2[o+]c1-c1ccc(O)c(O)c1
- UDP-alpha-D-galactose [UDP-α-D-galactose(2−)]: CHEBI:66914; formula C15H22N2O17P2, charge -2; SMILES O=c1ccn([C@@H]2O[C@H](COP(=O)([O-])OP(=O)([O-])O[C@H]3O[C@H](CO)[C@H](O)[C@H](O)[C@H]3O)[C@@H](O)[C@H]2O)c(=O)[nH]1
Right side:
- cyanidin 3-O-beta-D-galactoside [cyanidin 3-O-β-D-galactoside(1−)]: CHEBI:77935; formula C21H19O11, charge -1; SMILES [O-]c1cc([O-])c2cc(O[C@@H]3O[C@H](CO)[C@H](O)[C@H](O)[C@H]3O)c(-c3ccc(O)c(O)c3)[o+]c2c1
- UDP [UDP(3−)]: CHEBI:58223; formula C9H11N2O12P2, charge -3; SMILES O=c1ccn([C@@H]2O[C@H](COP(=O)([O-])OP(=O)([O-])[O-])[C@@H](O)[C@H]2O)c(=O)[nH]1
- H(+) [hydron]: CHEBI:15378; formula H, charge 1; SMILES [H+]
Reaction SMILES (left to right): [O-]C1=CC2=C([O-])C=C(O)C=C2[O+]=C1C1=CC=C(O)C(O)=C1.O=C1C=CN([C@@H]2O[C@H](COP(=O)([O-])OP(=O)([O-])O[C@H]3O[C@H](CO)[C@H](O)[C@H](O)[C@H]3O)[C@@H](O)[C@H]2O)C(=O)N1>>[O-]C1=CC([O-])=C2C=C(O[C@@H]3O[C@H](CO)[C@H](O)[C@H](O)[C@H]3O)C(C3=CC(O)=C(O)C=C3)=[O+]C2=C1.O=C1C=CN([C@@H]2O[C@H](COP(=O)([O-])OP(=O)([O-])[O-])[C@@H](O)[C@H]2O)C(=O)N1.[H+]
Status: approved, chemically balanced.
Gene Ontology function: GO:0102454 cyanidin 3-O-galactosyltransferase activity
Cross-references: MetaCyc RXN-13960; KEGG R10240

Enzymes curated in Swiss-Prot (3 proteins, 2 organisms):
- Actinidia chinensis var. chinensis (Chinese soft-hair kiwi): F3GT1, Anthocyanidin 3-O-galactosyltransferase F3GT1 (A0A2R6Q8R5; physiological direction left-to-right; experimental; PMID:21175894, PMID:29057484)
- Rhododendron delavayi (Rhododendron) (Rhododendron arboreum subsp. delavayi): 3GT1, Anthocyanidin 3-O-galactosyltransferase 3GT1 (P0DO58; physiological direction left-to-right; experimental; PMID:35651780); 3GT6, Anthocyanidin 3-O-galactosyltransferase 3GT6 (P0DO59; physiological direction left-to-right; experimental; PMID:35651780)

Literature: PMID:35651780, PMID:8717136
